Hypromellose phthtalate (JP19/NF)
KEGG drug D01536
Also called: Hydroxypropylmethylcellulose phthalate; HP 55

[Properties]
  Formula: (C36H44O18)n

[Efficacy]
  Pharmaceutic aid (coating agent)

[Classification]
  Anatomical Therapeutic Chemical (ATC) classification > S SENSORY ORGANS > S01 OPHTHALMOLOGICALS > S01K SURGICAL AIDS > S01KA Viscoelastic substances > S01KA02 Hypromellose
  Drugs listed in the Japanese Pharmacopoeia > Chemicals

[Comment]
  ATC code: S01KA02
  Chemical structure group: DG01148

[Cross-references]
  CAS: 9050-31-1
  PubChem: 7848599
  ChEBI: 31678
